Decreased, ERαβ heterodimers leads to Apoptosis
Key event relationship 3254, AOP-Wiki
Upstream event: Decreased, ERαβ heterodimers
Downstream event: Apoptosis

Part of:
- Binding and activation of GPER leading to learning and memory impairments (AOP 535)